Regulon: YybA regulon
Organism: Lactobacillus acidophilus NCFM
Source: RegPrecise 3
Regulator type: Transcription factor
Size: 2 genes in 1 operons
Method: comparative genomics reconstruction; positions are relative to the first gene's start codon
Biological process: unknown
Regulator family: MarR
Regulator locus tag: LBA1663
Regulog: YybA - Lactobacillaceae

Regulated operons:
Operon yybA-LBA1664
  Site: TTTTTGTTGCAAATGCAACAAAAA at -51 (score 7.8)
  yybA (LBA1663): Predicted transcriptional regulator, MarR family
  LBA1664: Protease synthase and sporulation negative regulatory protein PAI 1
